# TENM3+FLRT1
Organism: Homo sapiens

Receptors in cell-cell communication lists:
ADGRL3 (Adhesion G protein-coupled receptor L3): listed by CellChatDB v2, CellPhoneDB v5; ADGRL signalling; cell-cell contact; Signaling by Fibronectin; ligand-receptor; PMID 25728924, 34022279, 27091502, 35907405